# tRNA-dihydrouridine synthase 2
KEGG ortholog K05543
Symbol: DUS2
EC: 1.3.1.91

[Functional classification]
* KEGG Orthology (KO) > Brite Hierarchies > Protein families: genetic information processing > Transfer RNA biogenesis
* Enzymes > 1. Oxidoreductases > 1.3  Acting on the CH-CH group of donors > 1.3.1  With NAD+ or NADP+ as acceptor > 1.3.1.91  tRNA-dihydrouridine20 synthase [NAD(P)+]
* Transfer RNA biogenesis > Eukaryotic type > tRNA modification factors > Dihydorouridine synthases

[Genes in model organisms]
* Homo sapiens (human): DUS2
* Mus musculus (house mouse): Dus2
* Drosophila melanogaster (fruit fly): Dus2
* Caenorhabditis elegans (nematode): dus-2
* Saccharomyces cerevisiae (budding yeast): SMM1
* Arabidopsis thaliana (thale cress): AT3G49640
* Rattus norvegicus (rat): Dus2
* Danio rerio (zebrafish): dus2
* Schizosaccharomyces pombe (fission yeast): dus2
* Oryza sativa japonica (Japanese rice): 4336488

[Cross-references]
* COG: COG0042
* GO: 0017150

[References]
* Xing F et al. The specificities of four yeast dihydrouridine synthases for cytoplasmic tRNAs. J Biol Chem 279:17850-60 (2004) PMID:14970222
* de Crecy-Lagard V. Identification of genes encoding tRNA modification enzymes by comparative genomics. Methods Enzymol 425:153-83 (2007) PMID:17673083
